Benzene
Drosophila melanogaster, Comparative Toxicogenomics Database, MeSH D001554

Benzene results in increased expression of mRNA:
- Hsp26, Hsp60A, Hsp83 (PMID 19118569)
- Hsp70Bc (PMID 20188393)

Benzene results in increased activity of protein:
- Cat, Sod1, Trxr1 (PMID 19118569)

Interactions in context:
- Benzene affects the reaction [Toluene results in increased activity of CAT protein] (PMID 20188393)
- Benzene affects the reaction [Xylenes results in increased activity of CAT protein] (PMID 20188393)
- Toluene affects the reaction [Benzene results in increased activity of CAT protein] (PMID 20188393)
- [Toluene co-treated with Benzene] affects the reaction [Xylenes results in increased activity of CAT protein] (PMID 20188393)
- [Toluene co-treated with Xylenes] affects the reaction [Benzene results in increased activity of CAT protein] (PMID 20188393)
- Xylenes affects the reaction [Benzene results in increased activity of CAT protein] (PMID 20188393)
- [Xylenes co-treated with Benzene] affects the reaction [Toluene results in increased activity of CAT protein] (PMID 20188393)
- [Xylenes co-treated with Toluene] affects the reaction [Benzene results in increased activity of CAT protein] (PMID 20188393)
- Benzene affects the reaction [Toluene results in increased expression of HSP26 mRNA] (PMID 20188393)
- Benzene affects the reaction [Xylenes results in increased expression of HSP26 mRNA] (PMID 20188393)
- Toluene affects the reaction [Benzene results in increased expression of HSP26 mRNA] (PMID 20188393)
- [Toluene co-treated with Benzene] affects the reaction [Xylenes results in increased expression of HSP26 mRNA] (PMID 20188393)
- [Toluene co-treated with Xylenes] affects the reaction [Benzene results in increased expression of HSP26 mRNA] (PMID 20188393)
- Xylenes affects the reaction [Benzene results in increased expression of HSP26 mRNA] (PMID 20188393)
- [Xylenes co-treated with Benzene] affects the reaction [Toluene results in increased expression of HSP26 mRNA] (PMID 20188393)
- [Xylenes co-treated with Toluene] affects the reaction [Benzene results in increased expression of HSP26 mRNA] (PMID 20188393)
- Benzene affects the reaction [Toluene results in increased expression of HSP70BC mRNA] (PMID 20188393)
- Benzene affects the reaction [Xylenes results in increased expression of HSP70BC mRNA] (PMID 20188393)
- Toluene affects the reaction [Benzene results in increased expression of HSP70BC mRNA] (PMID 20188393)
- [Toluene co-treated with Benzene] affects the reaction [Xylenes results in increased expression of HSP70BC mRNA] (PMID 20188393)
- [Toluene co-treated with Xylenes] affects the reaction [Benzene results in increased expression of HSP70BC mRNA] (PMID 20188393)
- Xylenes affects the reaction [Benzene results in increased expression of HSP70BC mRNA] (PMID 20188393)
- [Xylenes co-treated with Benzene] affects the reaction [Toluene results in increased expression of HSP70BC mRNA] (PMID 20188393)
- [Xylenes co-treated with Toluene] affects the reaction [Benzene results in increased expression of HSP70BC mRNA] (PMID 20188393)
- Benzene affects the reaction [Toluene results in increased expression of HSP83 mRNA] (PMID 20188393)
- Benzene affects the reaction [Xylenes results in increased expression of HSP83 mRNA] (PMID 20188393)
- Toluene affects the reaction [Benzene results in increased expression of HSP83 mRNA] (PMID 20188393)
- [Toluene co-treated with Benzene] affects the reaction [Xylenes results in increased expression of HSP83 mRNA] (PMID 20188393)
- [Toluene co-treated with Xylenes] affects the reaction [Benzene results in increased expression of HSP83 mRNA] (PMID 20188393)
- Xylenes affects the reaction [Benzene results in increased expression of HSP83 mRNA] (PMID 20188393)
- [Xylenes co-treated with Benzene] affects the reaction [Toluene results in increased expression of HSP83 mRNA] (PMID 20188393)
- [Xylenes co-treated with Toluene] affects the reaction [Benzene results in increased expression of HSP83 mRNA] (PMID 20188393)
- Benzene affects the reaction [Toluene results in increased activity of SOD1 protein] (PMID 20188393)
- Benzene affects the reaction [Xylenes results in increased activity of SOD1 protein] (PMID 20188393)
- Toluene affects the reaction [Benzene results in increased activity of SOD1 protein] (PMID 20188393)
- [Toluene co-treated with Benzene] affects the reaction [Xylenes results in increased activity of SOD1 protein] (PMID 20188393)
- [Toluene co-treated with Xylenes] affects the reaction [Benzene results in increased activity of SOD1 protein] (PMID 20188393)
- Xylenes affects the reaction [Benzene results in increased activity of SOD1 protein] (PMID 20188393)
- [Xylenes co-treated with Benzene] affects the reaction [Toluene results in increased activity of SOD1 protein] (PMID 20188393)
- [Xylenes co-treated with Toluene] affects the reaction [Benzene results in increased activity of SOD1 protein] (PMID 20188393)
